MNXR173682: R09356

Reaction: Elloramycin A (MNXM1364865) = 8-Demethyltetracenomycin C (MNXM1372393)
Not balanced or not checked.
Compounds:
- Elloramycin A (MNXM1364865; seedM:cpd09134), C32H36O15, charge 0, SMILES COC(=O)C1=C(O[C@@H]2O[C@@H](C)[C@H](OC)[C@@H](OC)[C@H]2OC)C=C2C=C3C(=O)[C@@]4(O)C(=O)C(OC)CC(=O)[C@@]4(OC)C(=O)C3=C(O)C2=C1C
- 8-Demethyltetracenomycin C (MNXM1372393; seedM:cpd09132), C22H18O11, charge 0, SMILES COC(=O)C1=C(O)C=C2C=C3C(=O)[C@@]4(O)C(=O)C(OC)CC(=O)[C@@]4(O)C(=O)C3=C(O)C2=C1C

The same reaction in each source database:
- ModelSEED rxn16197 (R09356): 8-Demethyltetracenomycin C = Elloramycin A
